EXTL2
Organism: Homo sapiens
Identifier: Q9UBQ6
Protein name: Exostosin-like 2

Regulation collected from pathway and interaction resources:
1. AR (Androgen receptor) regulates transcription of EXTL2 [HTRIdb; PMID 20610535]
2. FOXP3 (Forkhead box protein P3) regulates transcription of EXTL2 [HTRIdb; PMID 20554955]

Intercellular roles and location: ecm, intracellular, plasma membrane transmembrane, secreted, transmembrane